# fetal.thyroid
Organism: Homo sapiens
Source: TFcensus, tissue

Members (17):
1. CREB3L2, ETV5, FOXE1, FOXO1, HES1, HHEX, KLF9, MZF1, NFIB, NKX2-1, NR2C1, PAX8, SOX4, SOX9, ZFHX3, ZNF148, ZNF395